Pathway figure: Effect of diabetes on metabolic pathway changes in different brain regions of mice
Paper: Sex-specific metabolic alterations in the type 1 diabetic brain of mice revealed by an integrated method of metabolomics and mixed-model. Qiaoying Jiang, et al. Comput Struct Biotechnol J. 2020;18:2063-2074. PMC7419581, F6

Caption: The effect of diabetes on metabolic pathway changes in different brain regions of mice. Metabolites showing a statistically significant diabetic effect (P < 0.05) were highlighted in metabolic pathways and colored according to their fold changes (T1D/CON). Metabolite abbreviation: ADP, adenosine diphosphate; Ala, alanine; AMP, adenosine monophosphate; Asp, aspartate; Cho, choline; Cre/pCre, creatine/phosphocreatine; GABA, γ-Aminobutyric acid; Gln, glutamine; Glu, glutamate; Gly, glycine; IMP, inosine monophosphate; Ino, inosine; Lac, lactate; Myo, myo-inositol; NAA, N-acetylaspartate; NAD+, nicotinamide adeninedinucleotide; Suc, succinate; Tau, taurine. Brain regions: Hip, hippocampus; Cor, cortex; Cer, cerebellum; Str, Striatum; Hyp, hypothalamus; Mid, midbrain. (For interpretation of the references to colour in this figure legend, the reader is referred to the web version of this article.)
